Ecsit (MGI:MGI:1349469)
Organism: Mus musculus
Type: Gene Ontology causal activity model

Annotated activities:
- Ecsit has DNA-binding transcription factor activity [direct assay: PMID 14633973]
- Ecsit has chromatin binding [direct assay: PMID 14633973]
- Ecsit acts causally upstream of or within BMP signaling pathway [direct assay: PMID 14633973]
- Ecsit acts causally upstream of or within mesoderm formation (results in formation of anatomical entity embryo mesoderm) [mutant phenotype: PMID 14633973]
- Ecsit acts causally upstream of or within regulation of transcription by RNA polymerase II [direct assay: PMID 14633973]
- Ecsit acts causally upstream of or within cell surface receptor protein serine/threonine kinase signaling pathway [direct assay: PMID 10465784]
- Ecsit has protein binding; input Trim59 [physical interaction: PMID 22588174]
Other statements:
- Ecsit (located in mitochondrion) [high throughput direct assay: PMID 18614015]
- Ecsit (part of transcription regulator complex) [direct assay: PMID 14633973]